DEFB1: innate immunity interactions
Curated in InnateDB. Organism: Homo sapiens.

- Cleavage reaction involving DEFB1 and MMP7 (cleavage reaction; MMP7 as enzyme, DEFB1 as enzyme target). protease assay, PMID 19181662